Organism: Homo sapiens
Category: Metabolite Pathway / Disease

Summary
Type I primary hyperoxaluria (Glycolicaciduria) is caused by mutation in the gene encoding alanine-glyoxylate aminotransferase (AGXT). AGXT normally catalyzes the reaction from L-serine and pyruvate to 3-hydroxypyruvate and L-alanine and the reaction from L-alanine and glyoxylate to pyruvate and glycine. A defect in AGXT results in accumulation of glycolic acid, glyoxylic acid, and oxalate in urine. Symptoms include hematuria, myocarditis, nephrocalcinosis, peripheral neuropathy, and renal failure.

Proteins
Mitochondrial pyruvate carrier 1 (MPC1, Q9Y5U8); Serine--pyruvate aminotransferase (AGXT, P21549); Alanine--tRNA ligase, mitochondrial (AARS2, Q5JTZ9); Pyruvate carboxylase, mitochondrial (PC, P11498); Alanine aminotransferase 1 (GPT, P24298)

Metabolites
Adenosine diphosphate; Adenosine monophosphate; Adenosine triphosphate; Glycine; Glyoxylic acid; Hydrogen carbonate; L-Alanine; L-Glutamic acid; Oxalacetic acid; Oxoglutaric acid; Phosphate; Pyrophosphate; Pyruvic acid

Reactions
1. Oxoglutaric acid + L-Alanine <=> Pyruvic acid + L-Glutamic acid; enzyme: Alanine aminotransferase 1 (GPT); EC 2.6.1.2; in Cytosol
2. Transport: Pyruvic acid [Cytosol] => Pyruvic acid [Mitochondrial Matrix]; transporter: Mitochondrial pyruvate carrier 1 (MPC1)
3. Pyruvic acid + Adenosine triphosphate + Hydrogen carbonate => Oxalacetic acid + Phosphate + Adenosine diphosphate; enzyme: Pyruvate carboxylase, mitochondrial (PC); EC 6.4.1.1; in Mitochondrial Matrix
4. Adenosine triphosphate + L-Alanine + tRNA(Ala) => Adenosine monophosphate + Pyrophosphate + L-Alanyl-tRNA(Ala); enzyme: Alanine--tRNA ligase, mitochondrial (AARS2); EC 6.1.1.7; in Mitochondrial Matrix
5. Glyoxylic acid + L-Alanine <=> Glycine + Pyruvic acid; enzyme: Serine--pyruvate aminotransferase (AGXT); in Mitochondrial Matrix

Linked pathways
Citric Acid Cycle (SMP0000057) via Oxalacetic acid; Selenoamino Acid Metabolism (SMP0000029) via L-Alanine

References
PMID 4701948, PMID 10586179, PMID 8507692, PMID 3709805, PMID 2189732, PMID 7969325, PMID 20301460, PMID 961915, PMID 888947, PMID 1249058, PMID 1249059, PMID 7654687, PMID 14702039, PMID 15616553

Pathway: Primary Hyperoxaluria Type I (SMP0000352, PW000057)